MNXR190417: reaction in the MetaNetX namespace

Reaction: (3R)-3-hydroxypentanoyl-CoA = (2E)-pentenoyl-CoA + H2O
Mass and charge balanced.
Compounds:
- (3R)-3-hydroxypentanoyl-CoA (MNXM1101910; chebi:138587), C26H40N7O18P3S, charge -4, SMILES CC[C@@H](O)CC(=O)SCCNC(=O)CCNC(=O)[C@H](O)C(C)(C)COP(=O)([O-])OP(=O)([O-])OC[C@H]1O[C@@H](N2C=NC3=C2N=CN=C3N)[C@H](O)[C@@H]1OP(=O)([O-])[O-]
- (2E)-pentenoyl-CoA (MNXM1104255; chebi:86160), C26H38N7O17P3S, charge -4, SMILES CC/C=C/C(=O)SCCNC(=O)CCNC(=O)[C@H](O)C(C)(C)COP(=O)([O-])OP(=O)([O-])OC[C@H]1O[C@@H](N2C=NC3=C2N=CN=C3N)[C@H](O)[C@@H]1OP(=O)([O-])[O-]
- H2O (WATER; mnx:WATER), H2O, charge 0, SMILES [H]O[H]

The same reaction in each source database:
- MetaCyc RXN-19190: (2E)-pent-2-enoyl-CoA + H2O => (3R)-3-hydroxypentanoyl-CoA
- ModelSEED rxn46675: H2O + Pent-2-enoyl-CoA = (R)-3-hydroxyvaleryl-CoA
